Compound: Akeboside Std
KEGG compound C17547
Also called: Akebia saponin C; Cauloside C

Properties:
* Formula: C41H66O13
* Exact mass: 766.4503
* Mol weight: 766.95

Cross-references:
* PubChem: 96023892
* ChEBI: 81174
* KNApSAcK: C00033709
* J-GLOBAL: J39.946I
